Pathway figure: Illustration of the Rel/NFKB pathway
Paper: Rel/Nuclear factor-kappa B apoptosis pathways in human cervical cancer cells. Marlene F Shehata. Cancer Cell Int. 2005;5:10-10. PMC1090600, F5
Text mining of the figure suggests these Homo sapiens genes: NFKBIA, NFKBIB, TNF, IL1B, RELA, SYT1, GORASP1, WNK1, NFKBIE, CD40, ARHGEF7, ASCC1, H3P40, CNTN2, CHMP2A, IRF6, CDH13, SCYL1, CHUK, IKBKB, IKBKG, IKBKE, TBK1, CUX1, NFKB2, OAS3, PMEL, SART3, TPX2, SND1, ASCC2, PDLIM7, REL, NFKB1, RELB, FKBP4, GTF2H4, PMPCB, PSIP1, H3P42

Caption: Illustration of the Rel/NF-κB pathway. In response to stimuli such as tumour-necrosis factor-α (TNF-α), CD40 ligand (CD40L), interleukin-1 (IL-1) or lipopolysaccharide (LPS), the IKKβ subunit is activated, and phosphorylates the IκB proteins (bound to the NF-κB heterodimers) at two conserved serines. This phosphorylation event triggers the ubiquitin-dependent degradation of IκB by the 26S proteasome, resulting in the nuclear translocation of RelA – p50 (or c-Rel – p50) heterodimers and transcriptional activation of target genes [48].
